26-Hydroxycholesterol (cpd03781) in ModelSEED biochemistry

formula C27H46O2, charge 0, mass 402.0; SMILES CC(CO)CCC[C@@H](C)[C@H]1CC[C@H]2[C@@H]3CC=C4C[C@@H](O)CC[C@]4(C)[C@H]3CC[C@]12C; InChIKey FYHRJWMENCALJY-CCDZVGGQSA-N

Synonyms: (25R)-26-hydroxycholesterol; (25R)-Cholest-5-ene-3beta,26-diol; (25R)-cholest-5-ene-3beta,26-diol; (3beta,25R)-cholest-5-ene-3,26-diol; 27-Hydroxycholesterol; 27-hydroxycholesterol; 5-cholestene-3beta,27-diol; Cholest-5-ene-3beta,26-diol

KEGG C15610; MetaCyc CPD-7287; ChEBI 17703, 76591; BiGG xol27oh

Formed in:
- Cholesterol => 26-Hydroxycholesterol (rxn12148)
- Solanidine => 26-Hydroxycholesterol (rxn12151)
- NADPH + O2 + H+ + Cholesterol => H2O + NADP + 26-Hydroxycholesterol (rxn14072, EC 1.14.13.15)
- NADH + O2 + H+ + Cholesterol => H2O + NAD + 26-Hydroxycholesterol (rxn23117, EC 1.14.13.-)
- O2 + 2 H+ + Cholesterol + 2 Reduced-ferredoxins <=> H2O + 26-Hydroxycholesterol + 2 Oxidized-ferredoxins (rxn43443)
- O2 + 2 H+ + Cholesterol + 2 Reduced adrenodoxin <=> H2O + 26-Hydroxycholesterol + 2 Oxidized adrenodoxin (rxn52275)
- O2 + Cholesterol + reduced [NADPH--hemoprotein reductase] <=> H2O + H+ + 26-Hydroxycholesterol + oxidized [NADPH--hemoprotein reductase] (rxn52923)
Consumed in:
- NADPH + O2 + H+ + 26-Hydroxycholesterol => H2O + NADP + 7alpha,27-Dihydroxycholesterol (rxn03499, EC 1.14.13.100, 1.14.13.17)
- 26-Hydroxycholesterol <=> Solasodine (rxn12149)
- 26-Hydroxycholesterol <=> Tomatidine (rxn12150)
- 2 NADPH + 2 O2 + H+ + 26-Hydroxycholesterol => 3 H2O + 2 NADP + 3beta-Hydroxy-5-cholestenoate (rxn14371, EC 1.14.13.15)
- O2 + 2 H+ + 26-Hydroxycholesterol + 2 Reduced-ferredoxins <=> 2 H2O + 2 Oxidized-ferredoxins + (25R)-26-oxocholesterol (rxn41165)
- O2 + 26-Hydroxycholesterol + Reduced flavin <=> H2O + H+ + 7alpha,27-Dihydroxycholesterol + Flavin (rxn41865)
- O2 + 26-Hydroxycholesterol + reduced [NADPH--hemoprotein reductase] <=> H2O + H+ + 7alpha,27-Dihydroxycholesterol + oxidized [NADPH--hemoprotein reductase] (rxn49249)
- O2 + 2 H+ + 26-Hydroxycholesterol + 2 reduced [2Fe-2S]-[ferredoxin] <=> 2 H2O + (3beta)-hydroxy-cholest-5-en-26-al + 2 oxidized [2Fe-2S]-[ferredoxin] (rxn51806)
- O2 + 2 H+ + 26-Hydroxycholesterol + 2 Reduced adrenodoxin <=> 2 H2O + 2 Oxidized adrenodoxin + (25R)-26-oxocholesterol (rxn52212)